Collagen biosynthesis and modifying enzymes (part 7 of 9)

Organism: Homo sapiens
Source: Reactome R-HSA-1650814; GO: collagen fibril organization (GO:0030199)

Part of: Collagen formation

Steps, following the curated links (steps without a link are placed after those that make their inputs), 23 in all:

(20) Removal of fibrillar collagen C-propeptides
Inputs: Fibrillar procollagens -N
Outputs: Tropocollagens
Takes place in: extracellular region
Catalyst: Procollagen C-proteinases, metalloendopeptidase activity (EC 3.4.24.-)
Positive regulators: PCOLCEs
Fibrillar collagen is synthesized in the ER as procollagen with N- and C- terminal propeptides flanking the collagenous domain (Bellamy & Bornstein 1971). These propeptides, particularly the C-propeptide, inhibit fibril formation (Kadler et al. 1987). Removal of propeptides is generally described as an extracellular process but can occur within the cell. Procollagen processing in tendon fibroblasts was initiated within the secretory pathway with the N-propetides removed first, in the ER or an intermediate between the ER and Golgi. The C peptides were removed later, probably at the cell membrane-ECM interface (Canty-Laird et al. 2012).
Collagen C-propeptides are cleaved by the tolloid family metalloproteinases bone morphogenic protein 1 (BMP1)/mammalian tolloid (mTLD), tolloid-like 1 (TLL1) and TLL2.
Procollagen types I-III are cleaved by BMP1/mTLD (Chicken types I and II, human type III, by chicken enzyme, Hojima et al. 1985, human types I, II, human enzyme, Scott et al. 1999), TLL-1 (human types I, II, human enzyme, Scott et al. 1999), and TLL-2 in the presence of PCOLCE (PCPE-1, Pappano et al. 2003, Petropoulou et al. 2005). Type V C-propeptide removal is mediated by furin-like proprotein convertases and/or BMP-1 depending on the chain type (Kessler et al. 2005).
Where:
  Fibrillar procollagens -N = any of Procollagen type I -N, Procollagen type II -N, Procollagen type III -N, Procollagen type V -N, Procollagen type XI -N, Procollagen type XXIV -N, Procollagen type XXVII -N
  Procollagen type I -N = complex of 2 Alpha-1(I) -N propeptides, Alpha-2(I) -N propeptides
  Alpha-1(I) -N propeptides = any of COL1A1(162-1464), 3x4Hyp-COL1A1(162-1464), 3x4Hyp-3Hyp-COL1A1(162-1464), 5Hyl-COL1A1(162-1464), 3x4Hyp-5Hyl-COL1A1(162-1464), 3x4Hyp-GalHyl-COL1A1(162-1464), 3x4Hyp-GlcGalHyl-COL1A1(162-1464), 3x4Hyp-3Hyp-5Hyl-COL1A1(162-1464), 3x4Hyp-3Hyp-GalHyl-COL1A1(162-1464), 3x4Hyp-3Hyp-GlcGalHyl-COL1A1(162-1464), GalHyl-COL1A1(162-1464), GlcGalHyl-COL1A1(162-1464)
  3x4Hyp-COL1A1(162-1464): with 3 x (2S,4R)-4-hydroxyproline
  3x4Hyp-3Hyp-COL1A1(162-1464): with 3 x (2S,4R)-4-hydroxyproline, (2S,3S)-3-hydroxyproline
  5Hyl-COL1A1(162-1464): with (2S,5R)-5-hydroxylysine
  3x4Hyp-5Hyl-COL1A1(162-1464): with 3 x (2S,4R)-4-hydroxyproline, (2S,5R)-5-hydroxylysine
  3x4Hyp-GalHyl-COL1A1(162-1464): with 3 x (2S,4R)-4-hydroxyproline, O5-galactosyl-L-hydroxylysine
  3x4Hyp-GlcGalHyl-COL1A1(162-1464): with 3 x (2S,4R)-4-hydroxyproline, O5-glucosylgalactosyl-L-hydroxylysine
  3x4Hyp-3Hyp-5Hyl-COL1A1(162-1464): with 3 x (2S,4R)-4-hydroxyproline, (2S,3S)-3-hydroxyproline, (2S,5R)-5-hydroxylysine
  3x4Hyp-3Hyp-GalHyl-COL1A1(162-1464): with 3 x (2S,4R)-4-hydroxyproline, (2S,3S)-3-hydroxyproline, O5-galactosyl-L-hydroxylysine
  3x4Hyp-3Hyp-GlcGalHyl-COL1A1(162-1464): with 3 x (2S,4R)-4-hydroxyproline, (2S,3S)-3-hydroxyproline, O5-glucosylgalactosyl-L-hydroxylysine
  GalHyl-COL1A1(162-1464): with O5-galactosyl-L-hydroxylysine
  GlcGalHyl-COL1A1(162-1464): with O5-glucosylgalactosyl-L-hydroxylysine
  Alpha-2(I) -N propeptides = any of COL1A2(80-1366), 3x4Hyp-3Hyp-GalHyl-COL1A2(80-1366), 3x4Hyp-3Hyp-5Hyl-COL1A2(80-1366), 3x4Hyp-3Hyp-GlcGalHyl-COL1A2(80-1366), 3x4Hyp-3Hyp-COL1A2(80-1366), 3x4Hyp-5Hyl-COL1A2(80-1366), 3x4Hyp-GalHyl-COL1A2(80-1366), 3x4Hyp-GlcGalHyl-COL1A2(80-1366), 3x4Hyp-COL1A2(80-1366), GalHyl-COL1A2(80-1366), 5Hyl-COL1A2(80-1366), GlcGalHyl-COL1A2(80-1366)
  3x4Hyp-3Hyp-GalHyl-COL1A2(80-1366): with 3 x (2S,4R)-4-hydroxyproline, (2S,3S)-3-hydroxyproline, O5-galactosyl-L-hydroxylysine
  3x4Hyp-3Hyp-5Hyl-COL1A2(80-1366): with 3 x (2S,4R)-4-hydroxyproline, (2S,3S)-3-hydroxyproline, (2S,5R)-5-hydroxylysine
  3x4Hyp-3Hyp-GlcGalHyl-COL1A2(80-1366): with 3 x (2S,4R)-4-hydroxyproline, (2S,3S)-3-hydroxyproline, O5-glucosylgalactosyl-L-hydroxylysine
  3x4Hyp-3Hyp-COL1A2(80-1366): with 3 x (2S,4R)-4-hydroxyproline, (2S,3S)-3-hydroxyproline
  3x4Hyp-5Hyl-COL1A2(80-1366): with 3 x (2S,4R)-4-hydroxyproline, (2S,5R)-5-hydroxylysine
  3x4Hyp-GalHyl-COL1A2(80-1366): with 3 x (2S,4R)-4-hydroxyproline, O5-galactosyl-L-hydroxylysine
  3x4Hyp-GlcGalHyl-COL1A2(80-1366): with 3 x (2S,4R)-4-hydroxyproline, O5-glucosylgalactosyl-L-hydroxylysine
  3x4Hyp-COL1A2(80-1366): with 3 x (2S,4R)-4-hydroxyproline
  GalHyl-COL1A2(80-1366): with O5-galactosyl-L-hydroxylysine
  5Hyl-COL1A2(80-1366): with (2S,5R)-5-hydroxylysine
  GlcGalHyl-COL1A2(80-1366): with O5-glucosylgalactosyl-L-hydroxylysine
  Procollagen type II -N = complex of 3 Alpha-1(II) -N propeptides
  Alpha-1(II) -N propeptides = any of 3x4Hyp-3Hyp-GalHyl-COL2A1(26-1487), 3x4Hyp-3Hyp-5Hyl-COL2A1(182-1487), 3x4Hyp-3Hyp-GlcGalHyl-COL2A1(182-1487), 3x4Hyp-3Hyp-COL2A1(182-1487), 3x4Hyp-GalHyl-COL2A1(182-1487), 3x4Hyp-5Hyl-COL2A1(182-1487), 3x4Hyp-GlcGalHyl-COL2A1(182-1487), 3x4Hyp-COL2A1(182-1487), GalHyl-COL2A1(182-1487), 5Hyl-COL2A1(182-1487), COL2A1(182-1487), GlcGalHyl-COL2A1(182-1487)
  3x4Hyp-3Hyp-GalHyl-COL2A1(26-1487): with 3 x (2S,4R)-4-hydroxyproline, (2S,3S)-3-hydroxyproline, O5-galactosyl-L-hydroxylysine
  3x4Hyp-3Hyp-5Hyl-COL2A1(182-1487): with 3 x (2S,4R)-4-hydroxyproline, (2S,3S)-3-hydroxyproline, (2S,5R)-5-hydroxylysine
  3x4Hyp-3Hyp-GlcGalHyl-COL2A1(182-1487): with 3 x (2S,4R)-4-hydroxyproline, (2S,3S)-3-hydroxyproline, O5-glucosylgalactosyl-L-hydroxylysine
  3x4Hyp-3Hyp-COL2A1(182-1487): with 3 x (2S,4R)-4-hydroxyproline, (2S,3S)-3-hydroxyproline
  3x4Hyp-GalHyl-COL2A1(182-1487): with 3 x (2S,4R)-4-hydroxyproline, O5-galactosyl-L-hydroxylysine
  3x4Hyp-5Hyl-COL2A1(182-1487): with 3 x (2S,4R)-4-hydroxyproline, (2S,5R)-5-hydroxylysine
  3x4Hyp-GlcGalHyl-COL2A1(182-1487): with 3 x (2S,4R)-4-hydroxyproline, O5-glucosylgalactosyl-L-hydroxylysine
  3x4Hyp-COL2A1(182-1487): with 3 x (2S,4R)-4-hydroxyproline
  GalHyl-COL2A1(182-1487): with O5-galactosyl-L-hydroxylysine
  5Hyl-COL2A1(182-1487): with (2S,5R)-5-hydroxylysine
  GlcGalHyl-COL2A1(182-1487): with O5-glucosylgalactosyl-L-hydroxylysine
  Procollagen type III -N = complex of 3 Alpha-1(III) -N propeptides
  Alpha-1(III) -N propeptides = any of 3x4Hyp-3Hyp-GalHyl-COL3A1(154-1466), 3x4Hyp-3Hyp-5Hyl-COL3A1(154-1466), 3x4Hyp-3Hyp-GlcGalHyl-COL3A1(154-1466), 3x4Hyp-3Hyp-COL3A1(154-1466), 3x4Hyp-GalHyl-COL3A1(154-1466), 3x4Hyp-5Hyl-COL3A1(154-1466), 3x4Hyp-GlcGalHyl-COL3A1(154-1466), 3x4Hyp-COL3A1(154-1466), GalHyl-COL3A1(154-1466), 5Hyl-COL3A1(154-1466), COL3A1(154-1466), GlcGalHyl-COL3A1(154-1466)
  3x4Hyp-3Hyp-GalHyl-COL3A1(154-1466): with 3 x (2S,4R)-4-hydroxyproline, (2S,3S)-3-hydroxyproline, O5-galactosyl-L-hydroxylysine
  3x4Hyp-3Hyp-5Hyl-COL3A1(154-1466): with 3 x (2S,4R)-4-hydroxyproline, (2S,3S)-3-hydroxyproline, (2S,5R)-5-hydroxylysine
  3x4Hyp-3Hyp-GlcGalHyl-COL3A1(154-1466): with 3 x (2S,4R)-4-hydroxyproline, (2S,3S)-3-hydroxyproline, O5-glucosylgalactosyl-L-hydroxylysine
  3x4Hyp-3Hyp-COL3A1(154-1466): with 3 x (2S,4R)-4-hydroxyproline, (2S,3S)-3-hydroxyproline
  3x4Hyp-GalHyl-COL3A1(154-1466): with 3 x (2S,4R)-4-hydroxyproline, O5-galactosyl-L-hydroxylysine
  3x4Hyp-5Hyl-COL3A1(154-1466): with 3 x (2S,4R)-4-hydroxyproline, (2S,5R)-5-hydroxylysine
  3x4Hyp-GlcGalHyl-COL3A1(154-1466): with 3 x (2S,4R)-4-hydroxyproline, O5-glucosylgalactosyl-L-hydroxylysine
  3x4Hyp-COL3A1(154-1466): with 3 x (2S,4R)-4-hydroxyproline
  GalHyl-COL3A1(154-1466): with O5-galactosyl-L-hydroxylysine
  5Hyl-COL3A1(154-1466): with (2S,5R)-5-hydroxylysine
  GlcGalHyl-COL3A1(154-1466): with O5-glucosylgalactosyl-L-hydroxylysine
  Procollagen type V -N = any of Procollagen alpha-1(V)X2 alpha-2(V) -N trimer, Procollagen alpha-1-3(V) propeptide -N trimer, Procollagen alpha-3(V) -N trimer
  Procollagen alpha-1(V)X2 alpha-2(V) -N trimer = complex of Alpha-2(V) -N propeptides, 2 Alpha-1(V) -N propeptides
  Alpha-2(V) -N propeptides = any of 3x4Hyp-3Hyp-GalHyl-COL5A2(?-1499), 3x4Hyp-3Hyp-5Hyl-COL5A2(?-1499), 3x4Hyp-3Hyp-GlcGalHyl-COL5A2(?-1499), 3x4Hyp-3Hyp-COL5A2(?-1499), 3x4Hyp-GalHyl-COL5A2(?-1499), 3x4Hyp-5Hyl-COL5A2(?-1499), 3x4Hyp-GlcGalHyl-COL5A2(?-1499), 3x4Hyp-COL5A2(?-1499), GalHyl-COL5A2(?-1499), 5Hyl-COL5A2(?-1499), COL5A2(?-1499), GlcGalHyl-COL5A2(?-1499)
  3x4Hyp-3Hyp-GalHyl-COL5A2(?-1499): with 3 x (2S,4R)-4-hydroxyproline, (2S,3S)-3-hydroxyproline, O5-galactosyl-L-hydroxylysine
  3x4Hyp-3Hyp-5Hyl-COL5A2(?-1499): with 3 x (2S,4R)-4-hydroxyproline, (2S,3S)-3-hydroxyproline, (2S,5R)-5-hydroxylysine
  3x4Hyp-3Hyp-GlcGalHyl-COL5A2(?-1499): with 3 x (2S,4R)-4-hydroxyproline, (2S,3S)-3-hydroxyproline, O5-glucosylgalactosyl-L-hydroxylysine
  3x4Hyp-3Hyp-COL5A2(?-1499): with 3 x (2S,4R)-4-hydroxyproline, (2S,3S)-3-hydroxyproline
  3x4Hyp-GalHyl-COL5A2(?-1499): with 3 x (2S,4R)-4-hydroxyproline, O5-galactosyl-L-hydroxylysine
  3x4Hyp-5Hyl-COL5A2(?-1499): with 3 x (2S,4R)-4-hydroxyproline, (2S,5R)-5-hydroxylysine
  3x4Hyp-GlcGalHyl-COL5A2(?-1499): with 3 x (2S,4R)-4-hydroxyproline, O5-glucosylgalactosyl-L-hydroxylysine
  3x4Hyp-COL5A2(?-1499): with 3 x (2S,4R)-4-hydroxyproline
  GalHyl-COL5A2(?-1499): with O5-galactosyl-L-hydroxylysine
  5Hyl-COL5A2(?-1499): with (2S,5R)-5-hydroxylysine
  GlcGalHyl-COL5A2(?-1499): with O5-glucosylgalactosyl-L-hydroxylysine
  Alpha-1(V) -N propeptides = any of 3x4Hyp-3Hyp-GalHyl-COL5A1(?-1838), 3x4Hyp-3Hyp-5Hyl-COL5A1(?-1838), 3x4Hyp-3Hyp-GlcGalHyl-COL5A1(?-1838), 3x4Hyp-3Hyp-COL5A1(?-1838), 3x4Hyp-GalHyl-COL5A1(?-1838), 3x4Hyp-5Hyl-COL5A1(?-1838), 3x4Hyp-GlcGalHyl-COL5A1(?-1838), 3x4Hyp-COL5A1(?-1838), GalHyl-COL5A1(?-1838), 5Hyl-COL5A1(?-1838), COL5A1(?-1838), GlcGalHyl-COL5A1(?-1838)
  3x4Hyp-3Hyp-GalHyl-COL5A1(?-1838): with 3 x (2S,4R)-4-hydroxyproline, (2S,3S)-3-hydroxyproline, O5-galactosyl-L-hydroxylysine
  3x4Hyp-3Hyp-5Hyl-COL5A1(?-1838): with 3 x (2S,4R)-4-hydroxyproline, (2S,3S)-3-hydroxyproline, (2S,5R)-5-hydroxylysine
  3x4Hyp-3Hyp-GlcGalHyl-COL5A1(?-1838): with 3 x (2S,4R)-4-hydroxyproline, (2S,3S)-3-hydroxyproline, O5-glucosylgalactosyl-L-hydroxylysine
  3x4Hyp-3Hyp-COL5A1(?-1838): with 3 x (2S,4R)-4-hydroxyproline, (2S,3S)-3-hydroxyproline
  3x4Hyp-GalHyl-COL5A1(?-1838): with 3 x (2S,4R)-4-hydroxyproline, O5-galactosyl-L-hydroxylysine
  3x4Hyp-5Hyl-COL5A1(?-1838): with 3 x (2S,4R)-4-hydroxyproline, (2S,5R)-5-hydroxylysine
  3x4Hyp-GlcGalHyl-COL5A1(?-1838): with 3 x (2S,4R)-4-hydroxyproline, O5-glucosylgalactosyl-L-hydroxylysine
  3x4Hyp-COL5A1(?-1838): with 3 x (2S,4R)-4-hydroxyproline
  GalHyl-COL5A1(?-1838): with O5-galactosyl-L-hydroxylysine
  5Hyl-COL5A1(?-1838): with (2S,5R)-5-hydroxylysine
  GlcGalHyl-COL5A1(?-1838): with O5-glucosylgalactosyl-L-hydroxylysine
  Procollagen alpha-1-3(V) propeptide -N trimer = complex of Alpha-2(V) -N propeptides, Alpha-3(V) -N propeptides, Alpha-1(V) -N propeptides
  Alpha-3(V) -N propeptides = any of 3x4Hyp-3Hyp-GalHyl-COL5A3(?-1745), 3x4Hyp-3Hyp-5Hyl-COL5A3(?-1745), 3x4Hyp-3Hyp-GlcGalHyl-COL5A3(?-1745), 3x4Hyp-3Hyp-COL5A3(?-1745), 3x4Hyp-GalHyl-COL5A3(?-1745), 3x4Hyp-5Hyl-COL5A3(?-1745), 3x4Hyp-GlcGalHyl-COL5A3(?-1745), 3x4Hyp-COL5A3(?-1745), GalHyl-COL5A3(?-1745), 5Hyl-COL5A3(?-1745), COL5A3(?-1745), GlcGalHyl-COL5A3(?-1745)
  3x4Hyp-3Hyp-GalHyl-COL5A3(?-1745): with 3 x (2S,4R)-4-hydroxyproline, (2S,3S)-3-hydroxyproline, O5-galactosyl-L-hydroxylysine
  3x4Hyp-3Hyp-5Hyl-COL5A3(?-1745): with 3 x (2S,4R)-4-hydroxyproline, (2S,3S)-3-hydroxyproline, (2S,5R)-5-hydroxylysine
  3x4Hyp-3Hyp-GlcGalHyl-COL5A3(?-1745): with 3 x (2S,4R)-4-hydroxyproline, (2S,3S)-3-hydroxyproline, O5-glucosylgalactosyl-L-hydroxylysine
  3x4Hyp-3Hyp-COL5A3(?-1745): with 3 x (2S,4R)-4-hydroxyproline, (2S,3S)-3-hydroxyproline
  3x4Hyp-GalHyl-COL5A3(?-1745): with 3 x (2S,4R)-4-hydroxyproline, O5-galactosyl-L-hydroxylysine
  3x4Hyp-5Hyl-COL5A3(?-1745): with 3 x (2S,4R)-4-hydroxyproline, (2S,5R)-5-hydroxylysine
  3x4Hyp-GlcGalHyl-COL5A3(?-1745): with 3 x (2S,4R)-4-hydroxyproline, O5-glucosylgalactosyl-L-hydroxylysine
  3x4Hyp-COL5A3(?-1745): with 3 x (2S,4R)-4-hydroxyproline
  GalHyl-COL5A3(?-1745): with O5-galactosyl-L-hydroxylysine
  5Hyl-COL5A3(?-1745): with (2S,5R)-5-hydroxylysine
  GlcGalHyl-COL5A3(?-1745): with O5-glucosylgalactosyl-L-hydroxylysine
  Procollagen alpha-3(V) -N trimer = complex of 3 Alpha-3(V) -N propeptides
  Procollagen type XI -N = complex of Alpha-2(XI) -N propeptides, Alpha-1(XI) -N propeptides, Alpha-1(II) -N propeptides
  Alpha-2(XI) -N propeptides = any of 3x4Hyp-3Hyp-GalHyl-COL11A2(?-1736), 3x4Hyp-3Hyp-5Hyl-COL11A2(28-1736), 3x4Hyp-3Hyp-GlcGalHyl-COL11A2(28-1736), 3x4Hyp-3Hyp-COL11A2(?-1736), 3x4Hyp-GalHyl-COL11A2(28-1736), 3x4Hyp-5Hyl-COL11A2(?-1736), 3x4Hyp-GlcGalHyl-COL11A2(?-1736), GalHyl-COL11A2(?-1736), 5Hyl-COL11A2(28-1736), COL11A2(28-1736), GlcGalHyl-COL11A2(28-1736), 3x4Hyp-COL11A2(28-1736)
  3x4Hyp-3Hyp-GalHyl-COL11A2(?-1736): with 3 x (2S,4R)-4-hydroxyproline, (2S,3S)-3-hydroxyproline, O5-galactosyl-L-hydroxylysine
  3x4Hyp-3Hyp-5Hyl-COL11A2(28-1736): with 3 x (2S,4R)-4-hydroxyproline, (2S,3S)-3-hydroxyproline, (2S,5R)-5-hydroxylysine
  3x4Hyp-3Hyp-GlcGalHyl-COL11A2(28-1736): with 3 x (2S,4R)-4-hydroxyproline, (2S,3S)-3-hydroxyproline, O5-glucosylgalactosyl-L-hydroxylysine
  3x4Hyp-3Hyp-COL11A2(?-1736): with 3 x (2S,4R)-4-hydroxyproline, (2S,3S)-3-hydroxyproline
  3x4Hyp-GalHyl-COL11A2(28-1736): with 3 x (2S,4R)-4-hydroxyproline, O5-galactosyl-L-hydroxylysine
  3x4Hyp-5Hyl-COL11A2(?-1736): with 3 x (2S,4R)-4-hydroxyproline, (2S,5R)-5-hydroxylysine
  3x4Hyp-GlcGalHyl-COL11A2(?-1736): with 3 x (2S,4R)-4-hydroxyproline, O5-glucosylgalactosyl-L-hydroxylysine
  GalHyl-COL11A2(?-1736): with O5-galactosyl-L-hydroxylysine
  5Hyl-COL11A2(28-1736): with (2S,5R)-5-hydroxylysine
  GlcGalHyl-COL11A2(28-1736): with O5-glucosylgalactosyl-L-hydroxylysine
  3x4Hyp-COL11A2(28-1736): with 3 x (2S,4R)-4-hydroxyproline
  Alpha-1(XI) -N propeptides = any of 3x4Hyp-3Hyp-GalHyl-COL11A1(512-1806), 3x4Hyp-3Hyp-5Hyl-COL11A1(512-1806), 3x4Hyp-3Hyp-GlcGalHyl-COL11A1(512-1806), 3x4Hyp-3Hyp-COL11A1(512-1806), 3x4Hyp-GalHyl-COL11A1(512-1806), 3x4Hyp-5Hyl-COL11A1(512-1806), 3x4Hyp-GlcGalHyl-COL11A1(512-1806), 3x4Hyp-COL11A1(512-1806), GalHyl-COL11A1(512-1806), 5Hyl-COL11A1(512-1806), COL11A1(512-1806), GlcGalHyl-COL11A1(512-1806)
  3x4Hyp-3Hyp-GalHyl-COL11A1(512-1806): with 3 x (2S,4R)-4-hydroxyproline, (2S,3S)-3-hydroxyproline, O5-galactosyl-L-hydroxylysine
  3x4Hyp-3Hyp-5Hyl-COL11A1(512-1806): with 3 x (2S,4R)-4-hydroxyproline, (2S,3S)-3-hydroxyproline, (2S,5R)-5-hydroxylysine
  3x4Hyp-3Hyp-GlcGalHyl-COL11A1(512-1806): with 3 x (2S,4R)-4-hydroxyproline, (2S,3S)-3-hydroxyproline, O5-glucosylgalactosyl-L-hydroxylysine
  3x4Hyp-3Hyp-COL11A1(512-1806): with 3 x (2S,4R)-4-hydroxyproline, (2S,3S)-3-hydroxyproline
  3x4Hyp-GalHyl-COL11A1(512-1806): with 3 x (2S,4R)-4-hydroxyproline, O5-galactosyl-L-hydroxylysine
  3x4Hyp-5Hyl-COL11A1(512-1806): with 3 x (2S,4R)-4-hydroxyproline, (2S,5R)-5-hydroxylysine
  3x4Hyp-GlcGalHyl-COL11A1(512-1806): with 3 x (2S,4R)-4-hydroxyproline, O5-glucosylgalactosyl-L-hydroxylysine
  3x4Hyp-COL11A1(512-1806): with 3 x (2S,4R)-4-hydroxyproline
  GalHyl-COL11A1(512-1806): with O5-galactosyl-L-hydroxylysine
  5Hyl-COL11A1(512-1806): with (2S,5R)-5-hydroxylysine
  GlcGalHyl-COL11A1(512-1806): with O5-glucosylgalactosyl-L-hydroxylysine
  Procollagen type XXIV -N = complex of 3 Alpha-1(XXIV) -N propeptides
  Alpha-1(XXIV) -N propeptides = any of 3x4Hyp-3Hyp-GalHyl-COL24A1(?-1714), 3x4Hyp-3Hyp-5Hyl-COL24A1(?-1714), 3x4Hyp-3Hyp-GlcGalHyl-COL24A1(?-1714), 3x4Hyp-3Hyp-COL24A1(?-1714), 3x4Hyp-GalHyl-COL24A1(?-1714), 3x4Hyp-5Hyl-COL24A1(?-1714), 3x4Hyp-GlcGalHyl-COL24A1(?-1714), GalHyl-COL24A1(?-1714), 5Hyl-COL24A1(?-1714), GlcGalHyl-COL24A1(?-1714), 3x4Hyp-COL24A1(?-1714), COL24A1(?-1714)
  3x4Hyp-3Hyp-GalHyl-COL24A1(?-1714): with 3 x (2S,4R)-4-hydroxyproline, (2S,3S)-3-hydroxyproline, O5-galactosyl-L-hydroxylysine
  3x4Hyp-3Hyp-5Hyl-COL24A1(?-1714): with 3 x (2S,4R)-4-hydroxyproline, (2S,3S)-3-hydroxyproline, (2S,5R)-5-hydroxylysine
  3x4Hyp-3Hyp-GlcGalHyl-COL24A1(?-1714): with 3 x (2S,4R)-4-hydroxyproline, (2S,3S)-3-hydroxyproline, O5-glucosylgalactosyl-L-hydroxylysine
  3x4Hyp-3Hyp-COL24A1(?-1714): with 3 x (2S,4R)-4-hydroxyproline, (2S,3S)-3-hydroxyproline
  3x4Hyp-GalHyl-COL24A1(?-1714): with 3 x (2S,4R)-4-hydroxyproline, O5-galactosyl-L-hydroxylysine
  3x4Hyp-5Hyl-COL24A1(?-1714): with 3 x (2S,4R)-4-hydroxyproline, (2S,5R)-5-hydroxylysine
  3x4Hyp-GlcGalHyl-COL24A1(?-1714): with 3 x (2S,4R)-4-hydroxyproline, O5-glucosylgalactosyl-L-hydroxylysine
  GalHyl-COL24A1(?-1714): with O5-galactosyl-L-hydroxylysine
  5Hyl-COL24A1(?-1714): with (2S,5R)-5-hydroxylysine
  GlcGalHyl-COL24A1(?-1714): with O5-glucosylgalactosyl-L-hydroxylysine
  3x4Hyp-COL24A1(?-1714): with 3 x (2S,4R)-4-hydroxyproline
  Procollagen type XXVII -N = complex of 3 Alpha-1(XXVII) -N propeptides
  Alpha-1(XXVII) -N propeptides = any of 3x4Hyp-3Hyp-GalHyl-COL27A1(625-1860), 3x4Hyp-3Hyp-5Hyl-COL27A1(625-1860), 3x4Hyp-3Hyp-GlcGalHyl-COL27A1(625-1860), 3x4Hyp-3Hyp-COL27A1(625-1860), 3x4Hyp-GalHyl-COL27A1(625-1860), 3x4Hyp-5Hyl-COL27A1(625-1860), 3x4Hyp-GlcGalHyl-COL27A1(625-1860), 3x4Hyp-COL27A1(625-1860), GalHyl-COL27A1(625-1860), 5Hyl-COL27A1(625-1860), COL27A1(625-1860), GlcGalHyl-COL27A1(625-1860)
  3x4Hyp-3Hyp-GalHyl-COL27A1(625-1860): with 3 x (2S,4R)-4-hydroxyproline, (2S,3S)-3-hydroxyproline, O5-galactosyl-L-hydroxylysine
  3x4Hyp-3Hyp-5Hyl-COL27A1(625-1860): with 3 x (2S,4R)-4-hydroxyproline, (2S,3S)-3-hydroxyproline, (2S,5R)-5-hydroxylysine
  3x4Hyp-3Hyp-GlcGalHyl-COL27A1(625-1860): with 3 x (2S,4R)-4-hydroxyproline, (2S,3S)-3-hydroxyproline, O5-glucosylgalactosyl-L-hydroxylysine
  3x4Hyp-3Hyp-COL27A1(625-1860): with 3 x (2S,4R)-4-hydroxyproline, (2S,3S)-3-hydroxyproline
  3x4Hyp-GalHyl-COL27A1(625-1860): with 3 x (2S,4R)-4-hydroxyproline, O5-galactosyl-L-hydroxylysine
  3x4Hyp-5Hyl-COL27A1(625-1860): with 3 x (2S,4R)-4-hydroxyproline, (2S,5R)-5-hydroxylysine
  3x4Hyp-GlcGalHyl-COL27A1(625-1860): with 3 x (2S,4R)-4-hydroxyproline, O5-glucosylgalactosyl-L-hydroxylysine
  3x4Hyp-COL27A1(625-1860): with 3 x (2S,4R)-4-hydroxyproline
  GalHyl-COL27A1(625-1860): with O5-galactosyl-L-hydroxylysine
  5Hyl-COL27A1(625-1860): with (2S,5R)-5-hydroxylysine
  GlcGalHyl-COL27A1(625-1860): with O5-glucosylgalactosyl-L-hydroxylysine
  Tropocollagens = any of Tropocollagen type I, Tropocollagen type II, Tropocollagen type III, Tropocollagen type V, Tropocollagen type XI, Tropocollagen type XXIV, Tropocollagen type XXVII
  Tropocollagen type I = complex of 2 Collagen alpha-1(I) chains, Collagen alpha-2(I) chains
  Collagen alpha-1(I) chains = any of 3x4Hyp-3Hyp-GalHyl-COL1A1, 3x4Hyp-3Hyp-5Hyl-COL1A1, 3x4Hyp-3Hyp-GlcGalHyl-COL1A1, 3x4Hyp-3Hyp-COL1A1, 3x4Hyp-GalHyl-COL1A1, 3x4Hyp-5Hyl-COL1A1, 3x4Hyp-GlcGalHyl-COL1A1, 3x4Hyp-COL1A1, GalHyl-COL1A1, 5Hyl-COL1A1, COL1A1, GlcGalHyl-COL1A1
  3x4Hyp-3Hyp-GalHyl-COL1A1: with 3 x (2S,4R)-4-hydroxyproline, (2S,3S)-3-hydroxyproline, O5-galactosyl-L-hydroxylysine
  3x4Hyp-3Hyp-5Hyl-COL1A1: with 3 x (2S,4R)-4-hydroxyproline, (2S,3S)-3-hydroxyproline, (2S,5R)-5-hydroxylysine
  3x4Hyp-3Hyp-GlcGalHyl-COL1A1: with 3 x (2S,4R)-4-hydroxyproline, (2S,3S)-3-hydroxyproline, O5-glucosylgalactosyl-L-hydroxylysine
  3x4Hyp-3Hyp-COL1A1: with 3 x (2S,4R)-4-hydroxyproline, (2S,3S)-3-hydroxyproline
  3x4Hyp-GalHyl-COL1A1: with 3 x (2S,4R)-4-hydroxyproline, O5-galactosyl-L-hydroxylysine
  3x4Hyp-5Hyl-COL1A1: with 3 x (2S,4R)-4-hydroxyproline, (2S,5R)-5-hydroxylysine
  3x4Hyp-GlcGalHyl-COL1A1: with 3 x (2S,4R)-4-hydroxyproline, O5-glucosylgalactosyl-L-hydroxylysine
  3x4Hyp-COL1A1: with 3 x (2S,4R)-4-hydroxyproline
  GalHyl-COL1A1: with O5-galactosyl-L-hydroxylysine
  5Hyl-COL1A1: with (2S,5R)-5-hydroxylysine
  GlcGalHyl-COL1A1: with O5-glucosylgalactosyl-L-hydroxylysine
  Collagen alpha-2(I) chains = any of 3x4Hyp-3Hyp-GalHyl-COL1A2, 3x4Hyp-3Hyp-5Hyl-COL1A2, 3x4Hyp-3Hyp-GlcGalHyl-COL1A2, 3x4Hyp-3Hyp-COL1A2, 3x4Hyp-GalHyl-COL1A2, 3x4Hyp-5Hyl-COL1A2, 3x4Hyp-GlcGalHyl-COL1A2, 3x4Hyp-COL1A2, GalHyl-COL1A2, 5Hyl-COL1A2, COL1A2, GlcGalHyl-COL1A2
  3x4Hyp-3Hyp-GalHyl-COL1A2: with 3 x (2S,4R)-4-hydroxyproline, (2S,3S)-3-hydroxyproline, O5-galactosyl-L-hydroxylysine
  3x4Hyp-3Hyp-5Hyl-COL1A2: with 3 x (2S,4R)-4-hydroxyproline, (2S,3S)-3-hydroxyproline, (2S,5R)-5-hydroxylysine
  3x4Hyp-3Hyp-GlcGalHyl-COL1A2: with 3 x (2S,4R)-4-hydroxyproline, (2S,3S)-3-hydroxyproline, O5-glucosylgalactosyl-L-hydroxylysine
  3x4Hyp-3Hyp-COL1A2: with 3 x (2S,4R)-4-hydroxyproline, (2S,3S)-3-hydroxyproline
  3x4Hyp-GalHyl-COL1A2: with 3 x (2S,4R)-4-hydroxyproline, O5-galactosyl-L-hydroxylysine
  3x4Hyp-5Hyl-COL1A2: with 3 x (2S,4R)-4-hydroxyproline, (2S,5R)-5-hydroxylysine
  3x4Hyp-GlcGalHyl-COL1A2: with 3 x (2S,4R)-4-hydroxyproline, O5-glucosylgalactosyl-L-hydroxylysine
  3x4Hyp-COL1A2: with 3 x (2S,4R)-4-hydroxyproline
  GalHyl-COL1A2: with O5-galactosyl-L-hydroxylysine
  5Hyl-COL1A2: with (2S,5R)-5-hydroxylysine
  GlcGalHyl-COL1A2: with O5-glucosylgalactosyl-L-hydroxylysine
  Tropocollagen type II = complex of 3 Collagen alpha-1(II) chains
  Collagen alpha-1(II) chains = any of 3x4Hyp-3Hyp-GalHyl-COL2A1, 3x4Hyp-3Hyp-5Hyl-COL2A1, 3x4Hyp-3Hyp-GlcGalHyl-COL2A1, 3x4Hyp-3Hyp-COL2A1, 3x4Hyp-GalHyl-COL2A1, 3x4Hyp-5Hyl-COL2A1, 3x4Hyp-GlcGalHyl-COL2A1, 3x4Hyp-COL2A1, GalHyl-COL2A1, 5Hyl-COL2A1, COL2A1(182-1241), GlcGalHyl-COL2A1
  3x4Hyp-3Hyp-GalHyl-COL2A1: with 3 x (2S,4R)-4-hydroxyproline, (2S,3S)-3-hydroxyproline, O5-galactosyl-L-hydroxylysine
  3x4Hyp-3Hyp-5Hyl-COL2A1: with 3 x (2S,4R)-4-hydroxyproline, (2S,3S)-3-hydroxyproline, (2S,5R)-5-hydroxylysine
  3x4Hyp-3Hyp-GlcGalHyl-COL2A1: with 3 x (2S,4R)-4-hydroxyproline, (2S,3S)-3-hydroxyproline, O5-glucosylgalactosyl-L-hydroxylysine
  3x4Hyp-3Hyp-COL2A1: with 3 x (2S,4R)-4-hydroxyproline, (2S,3S)-3-hydroxyproline
  3x4Hyp-GalHyl-COL2A1: with 3 x (2S,4R)-4-hydroxyproline, O5-galactosyl-L-hydroxylysine
  3x4Hyp-5Hyl-COL2A1: with 3 x (2S,4R)-4-hydroxyproline, (2S,5R)-5-hydroxylysine
  3x4Hyp-GlcGalHyl-COL2A1: with 3 x (2S,4R)-4-hydroxyproline, O5-glucosylgalactosyl-L-hydroxylysine
  3x4Hyp-COL2A1: with 3 x (2S,4R)-4-hydroxyproline
  GalHyl-COL2A1: with O5-galactosyl-L-hydroxylysine
  5Hyl-COL2A1: with (2S,5R)-5-hydroxylysine
  GlcGalHyl-COL2A1: with O5-glucosylgalactosyl-L-hydroxylysine
  Tropocollagen type III = complex of 3 Collagen alpha-1(III) chains
  Collagen alpha-1(III) chains = any of 3x4Hyp-3Hyp-GalHyl-COL3A1, 3x4Hyp-3Hyp-5Hyl-COL3A1, 3x4Hyp-3Hyp-GlcGalHyl-COL3A1, 3x4Hyp-3Hyp-COL3A1, 3x4Hyp-GalHyl-COL3A1, 3x4Hyp-5Hyl-COL3A1, 3x4Hyp-GlcGalHyl-COL3A1, 3x4Hyp-COL3A1, GalHyl-COL3A1, 5Hyl-COL3A1, GlcGalHyl-COL3A1(154-1241), COL3A1
  3x4Hyp-3Hyp-GalHyl-COL3A1: with 3 x (2S,4R)-4-hydroxyproline, (2S,3S)-3-hydroxyproline, O5-galactosyl-L-hydroxylysine
  3x4Hyp-3Hyp-5Hyl-COL3A1: with 3 x (2S,4R)-4-hydroxyproline, (2S,3S)-3-hydroxyproline, (2S,5R)-5-hydroxylysine
  3x4Hyp-3Hyp-GlcGalHyl-COL3A1: with 3 x (2S,4R)-4-hydroxyproline, (2S,3S)-3-hydroxyproline, O5-glucosylgalactosyl-L-hydroxylysine
  3x4Hyp-3Hyp-COL3A1: with 3 x (2S,4R)-4-hydroxyproline, (2S,3S)-3-hydroxyproline
  3x4Hyp-GalHyl-COL3A1: with 3 x (2S,4R)-4-hydroxyproline, O5-galactosyl-L-hydroxylysine
  3x4Hyp-5Hyl-COL3A1: with 3 x (2S,4R)-4-hydroxyproline, (2S,5R)-5-hydroxylysine
  3x4Hyp-GlcGalHyl-COL3A1: with 3 x (2S,4R)-4-hydroxyproline, O5-glucosylgalactosyl-L-hydroxylysine
  3x4Hyp-COL3A1: with 3 x (2S,4R)-4-hydroxyproline
  GalHyl-COL3A1: with O5-galactosyl-L-hydroxylysine
  5Hyl-COL3A1: with (2S,5R)-5-hydroxylysine
  GlcGalHyl-COL3A1(154-1241): with O5-glucosylgalactosyl-L-hydroxylysine
  Tropocollagen type V = any of Tropocollagen alpha-1(V)X2 alpha-2(V), Tropocollagen alpha-1-3(V), Tropocollagen alpha-3(V)
  Tropocollagen alpha-1(V)X2 alpha-2(V) = complex of 2 Collagen alpha-1(V) chains, Collagen alpha-2(V) chains
  Collagen alpha-1(V) chains = any of 3,4-Hyp 5-Gal-Hyl collagen alpha-1(V) chain (COL5A1), 3,4-Hyp 5-Hyl collagen alpha-1(V) chain (COL5A1), 3,4-Hyp Glu-Gal-Hyl collagen alpha-1(V) chain (COL5A1), 3,4-hydroxyprolyl collagen alpha-1(V) chain (COL5A1), 4-Hyp 5-Gal-Hyl collagen alpha-1(V) chain (COL5A1), 4-Hyp 5-Hyl collagen alpha-1(V) chain (COL5A1), 4-Hyp Glu-Gal-Hyl collagen alpha-1(V) chain (COL5A1), 4-hydroxyprolyl collagen alpha-1(V) chain (COL5A1), 5-Gal-Hyl collagen alpha-1(V) chain (COL5A1), 5-hydroxylysyl collagen alpha-1(V) chain (COL5A1), Glu-Gal-Hyl collagen alpha-1(V) chain (COL5A1), COL5A1
  3,4-Hyp 5-Gal-Hyl collagen alpha-1(V) chain (COL5A1): with 3 x (2S,4R)-4-hydroxyproline, (2S,3S)-3-hydroxyproline, O5-galactosyl-L-hydroxylysine
  3,4-Hyp 5-Hyl collagen alpha-1(V) chain (COL5A1): with 3 x (2S,4R)-4-hydroxyproline, (2S,3S)-3-hydroxyproline, (2S,5R)-5-hydroxylysine
  3,4-Hyp Glu-Gal-Hyl collagen alpha-1(V) chain (COL5A1): with 3 x (2S,4R)-4-hydroxyproline, (2S,3S)-3-hydroxyproline, O5-glucosylgalactosyl-L-hydroxylysine
  3,4-hydroxyprolyl collagen alpha-1(V) chain (COL5A1): with 3 x (2S,4R)-4-hydroxyproline, (2S,3S)-3-hydroxyproline
  4-Hyp 5-Gal-Hyl collagen alpha-1(V) chain (COL5A1): with 3 x (2S,4R)-4-hydroxyproline, O5-galactosyl-L-hydroxylysine
  4-Hyp 5-Hyl collagen alpha-1(V) chain (COL5A1): with 3 x (2S,4R)-4-hydroxyproline, (2S,5R)-5-hydroxylysine
  4-Hyp Glu-Gal-Hyl collagen alpha-1(V) chain (COL5A1): with 3 x (2S,4R)-4-hydroxyproline, O5-glucosylgalactosyl-L-hydroxylysine
  4-hydroxyprolyl collagen alpha-1(V) chain (COL5A1): with 3 x (2S,4R)-4-hydroxyproline
  5-Gal-Hyl collagen alpha-1(V) chain (COL5A1): with O5-galactosyl-L-hydroxylysine
  5-hydroxylysyl collagen alpha-1(V) chain (COL5A1): with (2S,5R)-5-hydroxylysine
  Glu-Gal-Hyl collagen alpha-1(V) chain (COL5A1): with O5-glucosylgalactosyl-L-hydroxylysine
  Collagen alpha-2(V) chains = any of 3,4-Hyp 5-Gal-Hyl collagen alpha-2(V) chain (COL5A2), 3,4-Hyp 5-Hyl collagen alpha-2(V) chain (COL5A2), 3,4-Hyp Glu-Gal-Hyl collagen alpha-2(V) chain (COL5A2), 3,4-hydroxyprolyl collagen alpha-2(V) chain (COL5A2), 4-Hyp 5-Gal-Hyl collagen alpha-2(V) chain (COL5A2), 3x4Hyp-5Hyl-COL5A2(?-1229), 4-Hyp Glu-Gal-Hyl collagen alpha-2(V) chain (COL5A2), 4-hydroxyprolyl collagen alpha-2(V) chain (COL5A2), 5-Gal-Hyl collagen alpha-2(V) chain (COL5A2), 5-hydroxylysyl collagen alpha-2(V) chain (COL5A2), Glu-Gal-Hyl collagen alpha-2(V) chain (COL5A2), Collagen alpha-2(V) chain C-terminal fragment (COL5A2)
  3,4-Hyp 5-Gal-Hyl collagen alpha-2(V) chain (COL5A2): with 3 x (2S,4R)-4-hydroxyproline, (2S,3S)-3-hydroxyproline, O5-galactosyl-L-hydroxylysine
  3,4-Hyp 5-Hyl collagen alpha-2(V) chain (COL5A2): with 3 x (2S,4R)-4-hydroxyproline, (2S,3S)-3-hydroxyproline, (2S,5R)-5-hydroxylysine
  3,4-Hyp Glu-Gal-Hyl collagen alpha-2(V) chain (COL5A2): with 3 x (2S,4R)-4-hydroxyproline, (2S,3S)-3-hydroxyproline, O5-glucosylgalactosyl-L-hydroxylysine
  3,4-hydroxyprolyl collagen alpha-2(V) chain (COL5A2): with 3 x (2S,4R)-4-hydroxyproline, (2S,3S)-3-hydroxyproline
  4-Hyp 5-Gal-Hyl collagen alpha-2(V) chain (COL5A2): with 3 x (2S,4R)-4-hydroxyproline, O5-galactosyl-L-hydroxylysine
  3x4Hyp-5Hyl-COL5A2(?-1229): with 3 x (2S,4R)-4-hydroxyproline, (2S,5R)-5-hydroxylysine
  4-Hyp Glu-Gal-Hyl collagen alpha-2(V) chain (COL5A2): with 3 x (2S,4R)-4-hydroxyproline, O5-glucosylgalactosyl-L-hydroxylysine
  4-hydroxyprolyl collagen alpha-2(V) chain (COL5A2): with 3 x (2S,4R)-4-hydroxyproline
  5-Gal-Hyl collagen alpha-2(V) chain (COL5A2): with O5-galactosyl-L-hydroxylysine
  5-hydroxylysyl collagen alpha-2(V) chain (COL5A2): with (2S,5R)-5-hydroxylysine
  Glu-Gal-Hyl collagen alpha-2(V) chain (COL5A2): with O5-glucosylgalactosyl-L-hydroxylysine
  Tropocollagen alpha-1-3(V) = complex of Collagen alpha-1(V) chains, Collagen alpha-3(V) chains, Collagen alpha-2(V) chains
  Collagen alpha-3(V) chains = any of 3x4Hyp-3Hyp-GalHyl-COL5A3, 3x4Hyp-3Hyp-5Hyl-COL5A3, 3x4Hyp-3Hyp-GlcGalHyl-COL5A3, 3x4Hyp-3Hyp-COL5A3, 3x4Hyp-GalHyl-COL5A3, 3x4Hyp-5Hyl-COL5A3, 3x4Hyp-GlcGalHyl-COL5A3, 3x4Hyp-COL5A3, GalHyl-COL5A3, 5Hyl-COL5A3, COL5A3, GlcGalHyl-COL5A3
  3x4Hyp-3Hyp-GalHyl-COL5A3: with 3 x (2S,4R)-4-hydroxyproline, (2S,3S)-3-hydroxyproline, O5-galactosyl-L-hydroxylysine
  3x4Hyp-3Hyp-5Hyl-COL5A3: with 3 x (2S,4R)-4-hydroxyproline, (2S,3S)-3-hydroxyproline, (2S,5R)-5-hydroxylysine
  3x4Hyp-3Hyp-GlcGalHyl-COL5A3: with 3 x (2S,4R)-4-hydroxyproline, (2S,3S)-3-hydroxyproline, O5-glucosylgalactosyl-L-hydroxylysine
  3x4Hyp-3Hyp-COL5A3: with 3 x (2S,4R)-4-hydroxyproline, (2S,3S)-3-hydroxyproline
  3x4Hyp-GalHyl-COL5A3: with 3 x (2S,4R)-4-hydroxyproline, O5-galactosyl-L-hydroxylysine
  3x4Hyp-5Hyl-COL5A3: with 3 x (2S,4R)-4-hydroxyproline, (2S,5R)-5-hydroxylysine
  3x4Hyp-GlcGalHyl-COL5A3: with 3 x (2S,4R)-4-hydroxyproline, O5-glucosylgalactosyl-L-hydroxylysine
  3x4Hyp-COL5A3: with 3 x (2S,4R)-4-hydroxyproline
  GalHyl-COL5A3: with O5-galactosyl-L-hydroxylysine
  5Hyl-COL5A3: with (2S,5R)-5-hydroxylysine
  GlcGalHyl-COL5A3: with O5-glucosylgalactosyl-L-hydroxylysine
  Tropocollagen alpha-3(V) = complex of 3 Collagen alpha-3(V) chains
  Tropocollagen type XI = complex of Collagen alpha-2(XI) chains, Collagen alpha-1(XI) chains, Collagen alpha-1(II) chains
  Collagen alpha-2(XI) chains = any of 3,4-Hyp 5-Gal-Hyl-collagen alpha-2(XI) chain (COL11A2), 3,4-Hyp 5-Hyl-collagen alpha-2(XI) chain (COL11A2), 3,4-Hyp Glu-Gal-Hyl-collagen alpha-2(XI) chain (COL11A2), 3,4-hydroxyprolyl collagen alpha-2(XI) chain (COL11A2), 4-Hyp 5-Gal-Hyl collagen alpha-2(XI) chain (COL11A2), 4-Hyp 5-Hyl collagen alpha-2(XI) chain (COL11A2), 4-Hyp Glu-Gal-Hyl collagen alpha-2(XI) chain (COL11A2), 5-Gal-Hyl collagen alpha-2(XI) chain (COL11A2), 5-hydroxylysyl-collagen alpha-2(XI) chain (COL11A2), COL11A2(1-1500), Glu-Gal-Hyl collagen alpha-2(XI) chain (COL11A2), 4-hydroxyprolyl collagen alpha-2(XI) chain (COL11A2)
  3,4-Hyp 5-Gal-Hyl-collagen alpha-2(XI) chain (COL11A2): with 3 x (2S,4R)-4-hydroxyproline, (2S,3S)-3-hydroxyproline, O5-galactosyl-L-hydroxylysine
  3,4-Hyp 5-Hyl-collagen alpha-2(XI) chain (COL11A2): with 3 x (2S,4R)-4-hydroxyproline, (2S,3S)-3-hydroxyproline, (2S,5R)-5-hydroxylysine
  3,4-Hyp Glu-Gal-Hyl-collagen alpha-2(XI) chain (COL11A2): with 3 x (2S,4R)-4-hydroxyproline, (2S,3S)-3-hydroxyproline, O5-glucosylgalactosyl-L-hydroxylysine
  3,4-hydroxyprolyl collagen alpha-2(XI) chain (COL11A2): with 3 x (2S,4R)-4-hydroxyproline, (2S,3S)-3-hydroxyproline
  4-Hyp 5-Gal-Hyl collagen alpha-2(XI) chain (COL11A2): with 3 x (2S,4R)-4-hydroxyproline, O5-galactosyl-L-hydroxylysine
  4-Hyp 5-Hyl collagen alpha-2(XI) chain (COL11A2): with 3 x (2S,4R)-4-hydroxyproline, (2S,5R)-5-hydroxylysine
  4-Hyp Glu-Gal-Hyl collagen alpha-2(XI) chain (COL11A2): with 3 x (2S,4R)-4-hydroxyproline, O5-glucosylgalactosyl-L-hydroxylysine
  5-Gal-Hyl collagen alpha-2(XI) chain (COL11A2): with O5-galactosyl-L-hydroxylysine
  5-hydroxylysyl-collagen alpha-2(XI) chain (COL11A2): with (2S,5R)-5-hydroxylysine
  Glu-Gal-Hyl collagen alpha-2(XI) chain (COL11A2): with O5-glucosylgalactosyl-L-hydroxylysine
  4-hydroxyprolyl collagen alpha-2(XI) chain (COL11A2): with 3 x (2S,4R)-4-hydroxyproline
  Collagen alpha-1(XI) chains = any of 3,4-Hyp 5-Gal-Hyl-collagen alpha-1(XI) chain (COL11A1), 3,4-Hyp 5-Hyl-collagen alpha-1(XI) chain (COL11A1), 3,4-Hyp Glu-Gal-Hyl-collagen alpha-1(XI) chain (COL11A1), 3,4-hydroxyprolyl-collagen alpha-1(XI) chain (COL11A1), 4-Hyp 5-Gal-Hyl-collagen alpha-1(XI) chain (COL11A1), 4-Hyp 5-Hyl-collagen alpha-1(XI) chain (COL11A1), 4-Hyp Glu-Gal-Hyl-collagen alpha-1(XI) chain (COL11A1), 4-hydroxyprolyl collagen alpha-1(XI) chain (COL11A1), 5-Gal-Hyl-collagen alpha-1(XI) chain (COL11A1), 5-hydroxylysyl-collagen alpha-1(XI) chain (COL11A1), COL11A1, Glu-Gal-Hyl-collagen alpha-1(XI) chain (COL11A1)
  3,4-Hyp 5-Gal-Hyl-collagen alpha-1(XI) chain (COL11A1): with 3 x (2S,4R)-4-hydroxyproline, (2S,3S)-3-hydroxyproline, O5-galactosyl-L-hydroxylysine
  3,4-Hyp 5-Hyl-collagen alpha-1(XI) chain (COL11A1): with 3 x (2S,4R)-4-hydroxyproline, (2S,3S)-3-hydroxyproline, (2S,5R)-5-hydroxylysine
  3,4-Hyp Glu-Gal-Hyl-collagen alpha-1(XI) chain (COL11A1): with 3 x (2S,4R)-4-hydroxyproline, (2S,3S)-3-hydroxyproline, O5-glucosylgalactosyl-L-hydroxylysine
  3,4-hydroxyprolyl-collagen alpha-1(XI) chain (COL11A1): with 3 x (2S,4R)-4-hydroxyproline, (2S,3S)-3-hydroxyproline
  4-Hyp 5-Gal-Hyl-collagen alpha-1(XI) chain (COL11A1): with 3 x (2S,4R)-4-hydroxyproline, O5-galactosyl-L-hydroxylysine
  4-Hyp 5-Hyl-collagen alpha-1(XI) chain (COL11A1): with 3 x (2S,4R)-4-hydroxyproline, (2S,5R)-5-hydroxylysine
  4-Hyp Glu-Gal-Hyl-collagen alpha-1(XI) chain (COL11A1): with 3 x (2S,4R)-4-hydroxyproline, O5-glucosylgalactosyl-L-hydroxylysine
  4-hydroxyprolyl collagen alpha-1(XI) chain (COL11A1): with 3 x (2S,4R)-4-hydroxyproline
  5-Gal-Hyl-collagen alpha-1(XI) chain (COL11A1): with O5-galactosyl-L-hydroxylysine
  5-hydroxylysyl-collagen alpha-1(XI) chain (COL11A1): with (2S,5R)-5-hydroxylysine
  Glu-Gal-Hyl-collagen alpha-1(XI) chain (COL11A1): with O5-glucosylgalactosyl-L-hydroxylysine
  Tropocollagen type XXIV = complex of 3 Collagen alpha-1(XXIV) chains
  Collagen alpha-1(XXIV) chains = any of 3x4Hyp-3Hyp-GalHyl-COL24A1(?-?), 3x4Hyp-3Hyp-5Hyl-COL24A1(?-?), 3x4Hyp-3Hyp-GlcGalHyl-COL24A1(?-?), 3x4Hyp-3Hyp-COL24A1(?-?), 3x4Hyp-GalHyl-COL24A1(?-?), 3x4Hyp-5Hyl-COL24A1(?-?), 3x4Hyp-GlcGalHyl-COL24A1(?-?), GalHyl-COL24A1(?-?), 5Hyl-COL24A1(?-?), GlcGalHyl-COL24A1(?-?), 3x4Hyp-COL24A1(?-?), COL24A1(?-?)
  3x4Hyp-3Hyp-GalHyl-COL24A1(?-?): with 3 x (2S,4R)-4-hydroxyproline, (2S,3S)-3-hydroxyproline, O5-galactosyl-L-hydroxylysine
  3x4Hyp-3Hyp-5Hyl-COL24A1(?-?): with 3 x (2S,4R)-4-hydroxyproline, (2S,3S)-3-hydroxyproline, (2S,5R)-5-hydroxylysine
  3x4Hyp-3Hyp-GlcGalHyl-COL24A1(?-?): with 3 x (2S,4R)-4-hydroxyproline, (2S,3S)-3-hydroxyproline, O5-glucosylgalactosyl-L-hydroxylysine
  3x4Hyp-3Hyp-COL24A1(?-?): with 3 x (2S,4R)-4-hydroxyproline, (2S,3S)-3-hydroxyproline
  3x4Hyp-GalHyl-COL24A1(?-?): with 3 x (2S,4R)-4-hydroxyproline, O5-galactosyl-L-hydroxylysine
  3x4Hyp-5Hyl-COL24A1(?-?): with 3 x (2S,4R)-4-hydroxyproline, (2S,5R)-5-hydroxylysine
  3x4Hyp-GlcGalHyl-COL24A1(?-?): with 3 x (2S,4R)-4-hydroxyproline, O5-glucosylgalactosyl-L-hydroxylysine
  GalHyl-COL24A1(?-?): with O5-galactosyl-L-hydroxylysine
  5Hyl-COL24A1(?-?): with (2S,5R)-5-hydroxylysine
  GlcGalHyl-COL24A1(?-?): with O5-glucosylgalactosyl-L-hydroxylysine
  3x4Hyp-COL24A1(?-?): with 3 x (2S,4R)-4-hydroxyproline
  Tropocollagen type XXVII = complex of 3 Collagen alpha-1(XXVII) chains
  Collagen alpha-1(XXVII) chains = any of 3x4Hyp-3Hyp-GalHyl-COL27A1, 3x4Hyp-3Hyp-5Hyl-COL27A1, 3x4Hyp-3Hyp-GlcGalHyl-COL27A1, 3x4Hyp-3Hyp-COL27A1, 3x4Hyp-GalHyl-COL27A1, 3x4Hyp-5Hyl-COL27A1, 3x4Hyp-GlcGalHyl-COL27A1, 3x4Hyp-COL27A1, GalHyl-COL27A1, 5Hyl-COL27A1, COL27A1, GlcGalHyl-COL27A1
  3x4Hyp-3Hyp-GalHyl-COL27A1: with 3 x (2S,4R)-4-hydroxyproline, (2S,3S)-3-hydroxyproline, O5-galactosyl-L-hydroxylysine
  3x4Hyp-3Hyp-5Hyl-COL27A1: with 3 x (2S,4R)-4-hydroxyproline, (2S,3S)-3-hydroxyproline, (2S,5R)-5-hydroxylysine
  3x4Hyp-3Hyp-GlcGalHyl-COL27A1: with 3 x (2S,4R)-4-hydroxyproline, (2S,3S)-3-hydroxyproline, O5-glucosylgalactosyl-L-hydroxylysine
  3x4Hyp-3Hyp-COL27A1: with 3 x (2S,4R)-4-hydroxyproline, (2S,3S)-3-hydroxyproline
  3x4Hyp-GalHyl-COL27A1: with 3 x (2S,4R)-4-hydroxyproline, O5-galactosyl-L-hydroxylysine
  3x4Hyp-5Hyl-COL27A1: with 3 x (2S,4R)-4-hydroxyproline, (2S,5R)-5-hydroxylysine
  3x4Hyp-GlcGalHyl-COL27A1: with 3 x (2S,4R)-4-hydroxyproline, O5-glucosylgalactosyl-L-hydroxylysine
  3x4Hyp-COL27A1: with 3 x (2S,4R)-4-hydroxyproline
  GalHyl-COL27A1: with O5-galactosyl-L-hydroxylysine
  5Hyl-COL27A1: with (2S,5R)-5-hydroxylysine
  GlcGalHyl-COL27A1: with O5-glucosylgalactosyl-L-hydroxylysine
  Procollagen C-proteinases = any of BMP1, TLL1, TLL2:PCPE1
  TLL2:PCPE1 = complex of PCOLCE, TLL2
  PCOLCEs = any of PCOLCE, PCOLCE2
PMID: 10479448, 3905801, 15817489, 3316206, 12808086, 11358968, 21967573, 4942180
Leads on, in another pathway, to: Formation of collagen fibrils (in Assembly of collagen fibrils and other multimeric structures)